agarose degradation locus of Gilvimarinus chinensis DSM 19667 (PUL0651)

Experimentally studied polysaccharide utilization locus (dbCAN-PUL).
Substrate: agarose
Direction: degradation
Organism: Gilvimarinus chinensis DSM 19667
Genome: NZ_KB898707.1, 82900-184489
Loci: D568_RS0106305-D568_RS0106625
Evidence: enzyme activity assay, NMR 
PMID: 33691998
CAZyme families: CBM6,CBM6|CBM6|GH86|GH86,CE1,GH117,GH127,GH16_16|CBM13,GH16_16|CBM6|CBM6,GH16_3,GH167,GH2,GH50,GH86
Paper: Agarase cocktail from agar polysaccharide utilization loci converts homogenized Gelidium amansii into neoagarooligosaccharides. 33691998, Food Chem. 2021 Aug 1;352:128685. doi: 10.1016/j.foodchem.2020.128685. Epub 2020 Nov 19.

Neoagarooligosaccharides (NAOs) are drawing more and more attention because of their numerous bioactivities, yet limited number of agarases impedes NAOs production from red algae. In this study, predicted agar polysaccharide utilization loci (agar-PUL) were firstly used as inventory for agarase. 6 agarases were identified from agar-PULs and two of them were successfully expressed and analyzed. Then enzyme cocktail (GH16-1:GH16-2:Aga50D = 2:1:1) was proved to have highest synergistic effect. Finally homogenization was applied to G. amansii and proved to be an efficient way to release agar from tissues. When liquid-to-solid ratio was 9 g/150 mL, homogenization time was 20 min, and enzyme cocktail loading was 150 U/150 mL, maximum NAOs production (90.2 mg per 9 g wet G. amansii) could be achieved. Enzyme supported one-step process (ESOP) proposed in study is environment-friendly, time saving, cost saving and none-destructive, therefore has a potential industrial application in red algae utilization.

Genes in order:

D568_RS0106305, 1-1764 (+): CAZyme, GH16_16 + CBM6 + CBM6
D568_RS0106310, 1857-4049 (-): transporter, TC 3.D.1.9.2
D568_RS0106315, 4219-6537 (+): CAZyme, GH50
D568_RS0106320, 6620-8998 (-): c-type cytochrome
D568_RS0106325, 9000-9698 (-): DUF1080 domain-containing protein
D568_RS21010, 9719-10375 (-): putative glycoside hydrolase
D568_RS0106335, 10394-13834 (-): HEAT repeat domain-containing protein
D568_RS0106340, 14181-17864 (+): transporter, TC 1.B.14.12.2
D568_RS0106345, 17937-19925 (+): hypothetical protein
D568_RS0106350, 20053-21585 (+): tryptophan 7-halogenase
D568_RS0106355, 21618-23003 (+): sulfatase
D568_RS21015, 23267-24706 (+): CAZyme, CBM6
D568_RS0106365, 24896-26221 (+): CAZyme, GH16_16 + CBM13
D568_RS0106370, 26411-27394 (-): transporter, TC 2.A.98.1.3
D568_RS0106375, 27481-28374 (+): transcription factor, HTH_1
D568_RS0106380, 28371-30659 (-): CAZyme, GH50
D568_RS0106385, 30702-32270 (-): signal transduction protein, FecR
D568_RS21020, 32245-32814 (-): signal transduction protein, Sigma70_r2,Sigma70_r4
D568_RS0106395, 32814-35123 (-): signal transduction protein, Pyr_redox_2
D568_RS0106400, 35120-36352 (-): CAZyme, GH117
D568_RS0106405, 36352-38031 (-): transporter, TC 2.A.21.3.11
D568_RS0106410, 38094-39302 (-): CAZyme, GH16_3
D568_RS0106415, 39569-41056 (-): sulfatase-like hydrolase/transferase
D568_RS0106420, 41231-41602 (-): hypothetical protein
D568_RS0106425, 41662-44028 (-): CAZyme, GH2
D568_RS0106430, 44040-45491 (-): aldehyde dehydrogenase family protein
D568_RS0106435, 45522-46292 (-): enoyl-CoA hydratase-related protein
D568_RS0106440, 46303-47439 (-): CaiB/BaiF CoA-transferase family protein
D568_RS0106445, 47436-48578 (-): CoA transferase
D568_RS0106450, 48575-49735 (-): signal transduction protein, SBP_bac_1
D568_RS0106455, 49915-50694 (+): transcription factor, DBD-SUPERFAMILY + 0040266
D568_RS0106460, 50742-51896 (+): hypothetical protein
D568_RS0106465, 51893-52579 (+): SDR family oxidoreductase
D568_RS0106470, 52778-54985 (+): CAZyme, GH50
D568_RS21025, 55186-56934 (-): signal transduction protein, SBP_bac_3,HATPase_c
D568_RS0106480, 56882-57526 (-): transcription factor, GerE
D568_RS19500, 58028-59617 (+): sulfatase
D568_RS0106490, 59795-61444 (+): sulfatase-like hydrolase/transferase
D568_RS0106495, 61522-63021 (-): tryptophan 7-halogenase
D568_RS0106500, 63148-65988 (-): TonB-dependent receptor
D568_RS0106505, 66331-67740 (-): sulfatase-like hydrolase/transferase
D568_RS0106510, 67820-69802 (-): CAZyme, GH127
D568_RS0106515, 69823-71376 (-): transporter, TC 2.A.1.1.55
D568_RS0106520, 71512-72252 (-): transcription factor, GntR,DBD-SUPERFAMILY + 0037767
D568_RS0106525, 72392-74644 (-): molybdopterin-dependent oxidoreductase
D568_RS0106530, 74656-75120 (-): (2Fe-2S)-binding protein
D568_RS0106535, 75117-75350 (-): hypothetical protein
D568_RS0106540, 75774-76373 (-): nucleotidyltransferase family protein
D568_RS0106545, 76363-77391 (-): XdhC family protein
D568_RS0106550, 77367-79820 (-): CAZyme, GH167
D568_RS0106555, 79950-80807 (-): transcription factor, HTH_AraC,HTH_AraC,DBD-SUPERFAMILY + 0036286,DBD-SUPERFAMILY + 0035607
D568_RS0106560, 80947-82062 (+): Zn-dependent alcohol dehydrogenase
D568_RS0106565, 82073-82879 (+): CAZyme, CE1
D568_RS0106570, 83107-83712 (+): transcription factor, GntR,DBD-SUPERFAMILY + 0039384
D568_RS0106575, 83829-87884 (-): CAZyme, CBM6 + CBM6 + GH86 + GH86
D568_RS0106580, 88264-90603 (-): alkaline phosphatase D family protein
D568_RS0106585, 90604-92952 (-): CAZyme, GH50
D568_RS0106590 (aldA), 93052-94494 (-): aldehyde dehydrogenase
D568_RS0106595 (kduD), 94500-95264 (-): 2-dehydro-3-deoxy-D-gluconate 5-dehydrogenase KduD
D568_RS0106600, 95264-96286 (-): alcohol dehydrogenase catalytic domain-containing protein
D568_RS0106605, 96295-97443 (-): mandelate racemase/muconate lactonizing enzyme family protein
D568_RS0106610, 97486-99078 (-): transporter, TC 2.A.1.1.106
D568_RS0106625, 99583-101590 (+): CAZyme, GH86